Candidate Homo sapiens genes, from OCR of the figure and alias matching: SLC25A4, RIPK4, RHOB, BCR, GRB7, FOSB, RHOV, TSC22D3, RHOU, SHE, NCK2, OSMR, ARHGEF5, DUSP9, EDC4, ZFP36, SP100, SSBP2, PACSIN2, NFRKB, C21orf58, VEGFC, TRAM2

Caption: Most enriched molecular networks showing interactions between the significant genes (according to SAM)—(a) FOSB, ERK, MAPK3, CYR61, and the RAS-genes; (b) DUSP1, ERK1/2, P38MAPK, DUSP9, and RASD1; (c) CYR61 and NFRκB. The gene identifiers and corresponding expression values were uploaded into in the Ingenuity Pathway Analysis. Networks were then algorithmically generated based on their connectivity in Ingenuity's Knowledge Base. Molecules are represented as nodes, and the biological relationship between two nodes is represented as an edge (line). The intensity of the node colour indicates the degree of (red) up- or (green) downregulation. Nodes are displayed using various shapes that represent the functional class of the gene product.
Paper: Molecular Profiles of Pre- and Postoperative Breast Cancer Tumours Reveal Differentially Expressed Genes. Margit L. H. Riis, et al. ISRN Oncol. 2012;2012:450267. PMC3513735, F3
Pathway figure: Most enriched molecular networks showing interactions between the significant genes (according to SAM)—(a) FOSB, ERK, MAPK3, CYR61, and the RAS-genes; (b) DUSP1, ERK1/2, P38MAPK, DUSP9, and RASD1; (c) CYR61 and NFRKB
